Pathway figure: Possible mechanism of feedback control of the HOG pathway, indicating protein phosphatases whose production is stimulated after osmotic shock
Paper: Osmotic Stress Signaling and Osmoadaptation in Yeasts. Stefan Hohmann. Microbiol Mol Biol Rev. 2002 Jun;66(2):300-372. PMC120784, F5
Possible Homo sapiens genes, matched automatically to the figure's text: STK24, ACKR1, NCOA4, SUMO1, BUB1B

Caption: Possible mechanism of feedback control of the HOG pathway, indicating protein phosphatases whose production is stimulated after osmotic shock. The production of glycerol leads to restoration of turgor and hence stops further activation of the pathway.
